Curated chemical-gene interactions, Comparative Toxicogenomics Database
Organism: Mus musculus

The compound results in increased activity of promoter:
- Gsta3 (PMID 19232536)

Interactions in context:
- the compound inhibits the reaction [Lipopolysaccharides results in increased phosphorylation of IRAK4 protein] (PMID 25294874)

Compound: iberin (MeSH C082585)
